CA1P biosynthesis

Organisms with evidence: Arabidopsis thaliana
Source: PlantCyc 17.0

Identifier: PWYQT-4433
Pathway class: Sugar Derivative Biosynthesis
References: PMID 16668153, 16669073, 11917127, 16593807, 2764899, 11848907

Summary:
General Information: 2-carboxy-D-arabinitol 1-phosphate (CA1P) limits photosynthetic CO2 assimilation at low light because it is a potent, naturally occurring inhibitor of Rubisco (ribulose-1,5-bisphosphate carboxylase/oxygenase; see Calvin-Benson-Bassham cycle). Indeed, Rubisco is only active when an essential lysine residue within the large subunit is carbamylated with CO2 followed by coordination of Mg2+ to form a ternary complex at the catalytic site [PMID 11848907]. CA1P is a naturally occurring analogue of the transition-state of the carboxylase reaction. Its tight binding to the active site of carbamylated Rubisco inhibits the enzyme's catalytic activity [PMID 16593807]. CA1P is important in the diurnal regulation of photosynthesis, particularly during periods of low irradiance or darkness. On transition from dark to light, Rubisco activase promotes the release of CA1P from the catalytic site of Rubisco, and free CA1P is rendered noninhibitory by the action of a light-activated CA1P-phosphatase. CA1P has been shown to be synthesized in a variety of plant species including Arabidopsis thaliana [PMID 16668153] but its biosynthetic pathway has only been determined by radiotracer experiments [PMID 16669073, 11917127] and no enzymes of this biosynthetic process have been characterized.

Steps:
1. β-D-fructofuranose 1,6-bisphosphate => hamamelose-2^1,5-bisphosphate (RXNQT-4146)
   no enzyme is linked to this step in the database
2. hamamelose-2^1,5-bisphosphate + 2 H2O => hamamelose + 2 phosphate (RXNQT-4147)
   no enzyme is linked to this step in the database
3. hamamelose => 2-carboxy-D-arabinitol (RXNQT-4148)
   no enzyme is linked to this step in the database
4. H2O + 2-carboxy-D-arabinitol 1-phosphate => phosphate + 2-carboxy-D-arabinitol (EC 3.1.3.63; 2-CARBOXY-D-ARABINITOL-1-PHOSPHATASE-RXN)
   no enzyme is linked to this step in the database
